Causal activity model. Organism: [Clostridium] scindens.

1. cholate-CoA ligase activity, enabled by baiB [direct assay: PMID 32555455]
   cholate (located in cytoplasm) => choloyl-CoA(4-) (located in cytoplasm) [PMID 32555455]
   occurs in: cytoplasm [PMID 32555455]
   part of: bile acid catabolic process [PMID 32555455]

2. 3alpha-hydroxy bile acid-CoA-ester 3-dehydrogenase activity, enabled by baiA2 [direct assay: PMID 32555455]
   choloyl-CoA(4-) (located in cytoplasm) => 3-oxocholoyl-CoA(4-) (located in cytoplasm) [PMID 32555455]
   occurs in: cytoplasm [PMID 32555455]
   part of: bile acid catabolic process [PMID 32555455]

3. oxidoreductase activity, acting on the aldehyde or oxo group of donors, NAD or NADP as acceptor, enabled by baiCD [direct assay: PMID 32555455]
   3-oxocholoyl-CoA(4-) (located in cytoplasm) => 7alpha,12alpha-dihydroxy-3-oxochol-4-en-24-oyl-CoA(4-) (located in cytoplasm) [PMID 32555455]
   occurs in: cytoplasm [PMID 32555455]
   part of: bile acid catabolic process [PMID 32555455]

4. bile-acid 7alpha-dehydratase activity, enabled by baiE [direct assay: PMID 32555455]
   7alpha,12alpha-dihydroxy-3-oxochol-4-en-24-oyl-CoA(4-) (located in cytoplasm) => 12alpha-hydroxy-3-oxochola-4,6-dien-24-oyl-CoA(4-) (located in cytoplasm) [PMID 32555455]
   occurs in: cytoplasm [PMID 32555455]
   part of: bile acid catabolic process [PMID 32555455]

5. choloyl-CoA hydrolase activity, enabled by baiF [direct assay: PMID 32555455]
   12alpha-hydroxy-3-oxochola-4,6-dien-24-oyl-CoA(4-) (located in cytoplasm) => 12alpha-hydroxy-3-oxochola-4,6-dien-24-oate [PMID 32555455]
   occurs in: cytoplasm [PMID 32555455]
   part of: bile acid catabolic process [PMID 32555455]

6. oxidoreductase activity, acting on the aldehyde or oxo group of donors, NAD or NADP as acceptor, enabled by baiH [direct assay: PMID 32555455]
   12alpha-hydroxy-3-oxochola-4,6-dien-24-oate => 7alpha,12alpha-dihydroxy-3-oxochol-4-en-24-oate (located in cytoplasm) [PMID 32555455]
   occurs in: cytoplasm [PMID 32555455]
   part of: bile acid catabolic process [PMID 32555455]

7. bile acid transmembrane transporter activity, enabled by baiG [direct assay: PMID 32555455]
   cholate (located in host extracellular region) => cholate (located in cytoplasm) [PMID 32555455]
   occurs in: membrane [PMID 32555455]
   part of: bile acid and bile salt transport [PMID 32555455]

8. oxidoreductase activity, acting on the aldehyde or oxo group of donors, NAD or NADP as acceptor, enabled by baiCD [direct assay: PMID 32555455]
   occurs in: cytoplasm [PMID 32555455]
   output: 12α-hydroxy-3-oxochola-4-en-24-oate(1−) (located in cytoplasm) [PMID 32555455]
   part of: bile acid catabolic process [PMID 32555455]
   small-molecule activator (+): 7alpha,12alpha-dihydroxy-3-oxochol-4-en-24-oate (located in cytoplasm)

9. oxidoreductase activity, acting on the CH-OH group of donors, NAD or NADP as acceptor, enabled by baiA2 [direct assay: PMID 32555455]
   12α-hydroxy-3-oxochola-4-en-24-oate(1−) (located in cytoplasm) => deoxycholate (located in host extracellular region) [PMID 32555455]
   occurs in: cytoplasm [PMID 32555455]
   part of: bile acid catabolic process [PMID 32555455]

Gene products: baiA2, baiB, baiCD, baiE, baiF, baiG, baiH

Model: Gut Microbiota bile acid metabolism: Cholate 7-dehydroxylation to produce deoxycholate (DCA) by bai operon. (Human-Clostridium scindens) update with CHEBI:193152